A compound

Reactions:
  this compound + Sordaricin <=> 4'-O-Demethylsordarin + GDP (R12012, EC 2.4.1.353)

Name of this compound: GDP-6-deoxy-alpha-D-altrose
KEGG compound C21848
